Causal activity model. Organism: Mus musculus.

1. activity of Nfe2l2 [mutant phenotype: PMID 24866179]
   occurs in: myeloid cell [PMID 24866179]
   is causally upstream of or within reactive oxygen species metabolic process [mutant phenotype: PMID 24866179]
2. activity of n-TUtca2 [mutant phenotype: PMID 24866179]
   occurs in: myeloid cell [PMID 24866179]
   is causally upstream of or within reactive oxygen species metabolic process [mutant phenotype: PMID 24866179]

Gene products: Nfe2l2, n-TUtca2

Model: n-TUtca2, Nfe2l2 mouse PMID:24866179